3-deoxy-D-manno-octulosonate biosynthesis in Mannheimia succiniciproducens (strain KCTC 0769BP / MBEL55E)

Class: Carbohydrate biosynthesis

Sub-pathway: 3-deoxy-D-manno-octulosonate from D-ribulose 5-phosphate
Step 2 of 3: 2-dehydro-3-deoxyphosphooctonate aldolase, gene kdsA (MS1189), UniProt Q65TB4, EC 2.5.1.55
  D-arabinose 5-phosphate + phosphoenolpyruvate + H2O = 3-deoxy-alpha-D-manno-2-octulosonate-8-phosphate + phosphate [RHEA:14053]
  Location: Cytoplasm
  Evidence for the pathway: by sequence model
